# 4-Fluoro-17beta-hydroxyandrost-4-en-3-one propionate
KEGG compound C15088
Also called: 4-Fluorotestosterone propionate

Properties
  Formula: C22H31FO3
  Exact mass: 362.2257
  Mol weight: 362.48

Cross-references
  PubChem: 17396085
  NIKKAJI: J2.792.412C
